Bupropion hydrochloride (JAN/USP)
KEGG drug D00817
Also called: Wellbutrin (TN); Zyban (TN)

Properties
* Formula: C13H18ClNO. HCl
* Exact mass: 275.0844
* Mol weight: 276.20

Efficacy
* Antidepressant, Noradrenalin and dopamine reuptake inhibitor

Diseases
* Major depressive disorder

Targets
* SLC6A2 (NAT1)
* SLC6A3 (DAT1)

Pathways of the targets
* Synaptic vesicle cycle (hsa04721)
* Dopaminergic synapse (hsa04728)

Class
* Neuropsychiatric agent
* DG03059  Noradrenalin and dopamine reuptake inhibitor (NDRI)

Products
* BUPROPION (Bryant Ranch Prepack), BUPROPION (NCS HealthCare of KY), BUPROPION (NCS HealthCare of KY), BUPROPION (Northwind Pharmaceuticals), BUPROPION (Proficient Rx LP), BUPROPION (Proficient Rx LP), BUPROPION (Zydus Lifesciences Limited), BUPROPION (Zydus Pharmaceuticals USA), BUPROPION HCL (Direct_Rx), BUPROPION HCL ER (XL) (Direct_RX), BUPROPION HCL ER (XL) (Direct_Rx), BUPROPION HYDROCHLORIDE (A-S Medication Solutions), BUPROPION HYDROCHLORIDE (A-S Medication Solutions), BUPROPION HYDROCHLORIDE (A-S Medication Solutions), BUPROPION HYDROCHLORIDE (A-S Medication Solutions), BUPROPION HYDROCHLORIDE (A-S Medication Solutions), BUPROPION HYDROCHLORIDE (A-S Medication Solutions), BUPROPION HYDROCHLORIDE (A-S Medication Solutions), BUPROPION HYDROCHLORIDE (A-S Medication Solutions), BUPROPION HYDROCHLORIDE (A-S Medication Solutions), BUPROPION HYDROCHLORIDE (A-S Medication Solutions), BUPROPION HYDROCHLORIDE (A-S Medication Solutions), BUPROPION HYDROCHLORIDE (A-S Medication Solutions), BUPROPION HYDROCHLORIDE (A-S Medication Solutions), BUPROPION HYDROCHLORIDE (A-S Medication Solutions), BUPROPION HYDROCHLORIDE (A-S Medication Solutions), BUPROPION HYDROCHLORIDE (A-S Medication Solutions), BUPROPION HYDROCHLORIDE (A-S Medication Solutions), BUPROPION HYDROCHLORIDE (A-S Medication Solutions), BUPROPION HYDROCHLORIDE (A-S Medication Solutions), BUPROPION HYDROCHLORIDE (A-S Medication Solutions), BUPROPION HYDROCHLORIDE (A-S Medication Solutions), BUPROPION HYDROCHLORIDE (A-S Medication Solutions), BUPROPION HYDROCHLORIDE (A-S Medication Solutions), BUPROPION HYDROCHLORIDE (A-S Medication Solutions), BUPROPION HYDROCHLORIDE (A-S Medication Solutions), BUPROPION HYDROCHLORIDE (A-S Medication Solutions), BUPROPION HYDROCHLORIDE (A-S Medication Solutions), BUPROPION HYDROCHLORIDE (Accord Healthcare), BUPROPION HYDROCHLORIDE (Actavis Pharma), BUPROPION HYDROCHLORIDE (Actavis Pharma), BUPROPION HYDROCHLORIDE (Actavis Pharma), BUPROPION HYDROCHLORIDE (Actavis Pharma), BUPROPION HYDROCHLORIDE (Advanced Rx Pharmacy of Tennessee), BUPROPION HYDROCHLORIDE (Advanced Rx of Tennessee), BUPROPION HYDROCHLORIDE (Advanced Rx of Tennessee), BUPROPION HYDROCHLORIDE (Advanced Rx of Tennessee), BUPROPION HYDROCHLORIDE (Alembic Pharmaceuticals Limited), BUPROPION HYDROCHLORIDE (Alembic Pharmaceuticals), BUPROPION HYDROCHLORIDE (Alvogen), BUPROPION HYDROCHLORIDE (American Health Packaging), BUPROPION HYDROCHLORIDE (American Health Packaging), BUPROPION HYDROCHLORIDE (American Health Packaging), BUPROPION HYDROCHLORIDE (Amneal Pharmaceuticals of New York LLC), BUPROPION HYDROCHLORIDE (Amneal Pharmaceuticals of New York LLC), BUPROPION HYDROCHLORIDE (Aphena Pharma Solutions - Tennessee), BUPROPION HYDROCHLORIDE (Aphena Pharma Solutions - Tennessee), BUPROPION HYDROCHLORIDE (Aphena Pharma Solutions - Tennessee), BUPROPION HYDROCHLORIDE (Aphena Pharma Solutions - Tennessee), BUPROPION HYDROCHLORIDE (Aphena Pharma Solutions - Tennessee), BUPROPION HYDROCHLORIDE (Aphena Pharma Solutions - Tennessee), BUPROPION HYDROCHLORIDE (Apnar Pharma LP), BUPROPION HYDROCHLORIDE (Apotex Corp), BUPROPION HYDROCHLORIDE (Asclemed USA), BUPROPION HYDROCHLORIDE (Asclemed USA), BUPROPION HYDROCHLORIDE (Aurobindo Pharma Limited), BUPROPION HYDROCHLORIDE (Aurobindo Pharma Limited), BUPROPION HYDROCHLORIDE (AvPAK), BUPROPION HYDROCHLORIDE (AvPAK), BUPROPION HYDROCHLORIDE (BluePoint Laboratories), BUPROPION HYDROCHLORIDE (BluePoint Laboratories), BUPROPION HYDROCHLORIDE (BluePoint Laboratories), BUPROPION HYDROCHLORIDE (Bryant Ranch Prepack), BUPROPION HYDROCHLORIDE (Bryant Ranch Prepack), BUPROPION HYDROCHLORIDE (Bryant Ranch Prepack), BUPROPION HYDROCHLORIDE (Bryant Ranch Prepack), BUPROPION HYDROCHLORIDE (Bryant Ranch Prepack), BUPROPION HYDROCHLORIDE (Bryant Ranch Prepack), BUPROPION HYDROCHLORIDE (Bryant Ranch Prepack), BUPROPION HYDROCHLORIDE (Bryant Ranch Prepack), BUPROPION HYDROCHLORIDE (Bryant Ranch Prepack), BUPROPION HYDROCHLORIDE (Bryant Ranch Prepack), BUPROPION HYDROCHLORIDE (Bryant Ranch Prepack), BUPROPION HYDROCHLORIDE (Bryant Ranch Prepack), BUPROPION HYDROCHLORIDE (Bryant Ranch Prepack), BUPROPION HYDROCHLORIDE (Bryant Ranch Prepack), BUPROPION HYDROCHLORIDE (Bryant Ranch Prepack), BUPROPION HYDROCHLORIDE (Bryant Ranch Prepack), BUPROPION HYDROCHLORIDE (Bryant Ranch Prepack), BUPROPION HYDROCHLORIDE (Bryant Ranch Prepack), BUPROPION HYDROCHLORIDE (Bryant Ranch Prepack), BUPROPION HYDROCHLORIDE (Bryant Ranch Prepack), BUPROPION HYDROCHLORIDE (Bryant Ranch Prepack), BUPROPION HYDROCHLORIDE (Bryant Ranch Prepack), BUPROPION HYDROCHLORIDE (Bryant Ranch Prepack), BUPROPION HYDROCHLORIDE (Bryant Ranch Prepack), BUPROPION HYDROCHLORIDE (Bryant Ranch Prepack), BUPROPION HYDROCHLORIDE (Bryant Ranch Prepack), BUPROPION HYDROCHLORIDE (Bryant Ranch Prepack), BUPROPION HYDROCHLORIDE (Bryant Ranch Prepack), BUPROPION HYDROCHLORIDE (Bryant Ranch Prepack), BUPROPION HYDROCHLORIDE (Bryant Ranch Prepack), BUPROPION HYDROCHLORIDE (Bryant Ranch Prepack), BUPROPION HYDROCHLORIDE (Bryant Ranch Prepack), BUPROPION HYDROCHLORIDE (Bryant Ranch Prepack), BUPROPION HYDROCHLORIDE (Bryant Ranch Prepack), BUPROPION HYDROCHLORIDE (Bryant Ranch Prepack), BUPROPION HYDROCHLORIDE (Bryant Ranch Prepack), BUPROPION HYDROCHLORIDE (Bryant Ranch Prepack), BUPROPION HYDROCHLORIDE (CIPLA USA INC.,), BUPROPION HYDROCHLORIDE (CIPLA USA INC.,), BUPROPION HYDROCHLORIDE (Cadila Pharmaceuticals Limited), BUPROPION HYDROCHLORIDE (Camber Pharmaceuticals), BUPROPION HYDROCHLORIDE (Cardinal Health 107), BUPROPION HYDROCHLORIDE (Cardinal Health 107), BUPROPION HYDROCHLORIDE (Cardinal Health 107), BUPROPION HYDROCHLORIDE (Chartwell RX), BUPROPION HYDROCHLORIDE (Cipla USA.), BUPROPION HYDROCHLORIDE (Coupler LLC), BUPROPION HYDROCHLORIDE (Coupler LLC), BUPROPION HYDROCHLORIDE (Coupler LLC), BUPROPION HYDROCHLORIDE (Coupler LLC), BUPROPION HYDROCHLORIDE (Coupler LLC), BUPROPION HYDROCHLORIDE (DIRECT RX), BUPROPION HYDROCHLORIDE (Dr Reddys Laboratories), BUPROPION HYDROCHLORIDE (Dr. Reddy's Laboratories), BUPROPION HYDROCHLORIDE (Dr. Reddy's Laboratories), BUPROPION HYDROCHLORIDE (Epic Pharma LLC), BUPROPION HYDROCHLORIDE (Epic Pharma), BUPROPION HYDROCHLORIDE (Epic Pharma), BUPROPION HYDROCHLORIDE (Epic Pharma), BUPROPION HYDROCHLORIDE (Epic Pharma), BUPROPION HYDROCHLORIDE (Exelan Pharmaceuticals), BUPROPION HYDROCHLORIDE (Golden State Medical Supply), BUPROPION HYDROCHLORIDE (Golden State Medical Supply), BUPROPION HYDROCHLORIDE (Granules Pharmaceuticals), BUPROPION HYDROCHLORIDE (Granules Pharmaceuticals), BUPROPION HYDROCHLORIDE (HAWAII REPACK), BUPROPION HYDROCHLORIDE (Heritage Pharmaceuticals Inc. d/b/a Avet Pharmaceuticals), BUPROPION HYDROCHLORIDE (Lupin Pharmaceuticals), BUPROPION HYDROCHLORIDE (MAJOR PHARMACEUTICALS), BUPROPION HYDROCHLORIDE (Major Pharmaceuticals), BUPROPION HYDROCHLORIDE (Major Pharmaceuticals), BUPROPION HYDROCHLORIDE (Major Pharmaceuticals), BUPROPION HYDROCHLORIDE (Major Pharmaceuticals), BUPROPION HYDROCHLORIDE (McKesson Corporation DBA SKY Packaging), BUPROPION HYDROCHLORIDE (Medsource Pharmaceuticals), BUPROPION HYDROCHLORIDE (Micro Labs Limited), BUPROPION HYDROCHLORIDE (Modavar Pharmaceuticals LLC), BUPROPION HYDROCHLORIDE (NCS HealthCare of KY), BUPROPION HYDROCHLORIDE (NCS HealthCare of KY), BUPROPION HYDROCHLORIDE (NCS HealthCare of KY), BUPROPION HYDROCHLORIDE (Northwind Pharmaceuticals), BUPROPION HYDROCHLORIDE (Northwind Pharmaceuticals), BUPROPION HYDROCHLORIDE (Northwind Pharmaceuticals), BUPROPION HYDROCHLORIDE (Northwind Pharmaceuticals), BUPROPION HYDROCHLORIDE (NuCare Pharmaceuticals), BUPROPION HYDROCHLORIDE (NuCare Pharmaceuticals), BUPROPION HYDROCHLORIDE (NuCare Pharmaceuticals), BUPROPION HYDROCHLORIDE (NuCare Pharmaceuticals), BUPROPION HYDROCHLORIDE (NuCare Pharmacueticals), BUPROPION HYDROCHLORIDE (PD-Rx Pharmaceuticals), BUPROPION HYDROCHLORIDE (PD-Rx Pharmaceuticals), BUPROPION HYDROCHLORIDE (PD-Rx Pharmaceuticals), BUPROPION HYDROCHLORIDE (PD-Rx Pharmaceuticals), BUPROPION HYDROCHLORIDE (PD-Rx Pharmaceuticals), BUPROPION HYDROCHLORIDE (PD-Rx Pharmaceuticals), BUPROPION HYDROCHLORIDE (PD-Rx Pharmaceuticals), BUPROPION HYDROCHLORIDE (PD-Rx Pharmaceuticals), BUPROPION HYDROCHLORIDE (PD-Rx Pharmaceuticals), BUPROPION HYDROCHLORIDE (PD-Rx Pharmaceuticals), BUPROPION HYDROCHLORIDE (Preferred Pharmaceuticals), BUPROPION HYDROCHLORIDE (Preferred Pharmaceuticals), BUPROPION HYDROCHLORIDE (Preferred Pharmaceuticals), BUPROPION HYDROCHLORIDE (Preferred Pharmaceuticals), BUPROPION HYDROCHLORIDE (Preferred Pharmaceuticals), BUPROPION HYDROCHLORIDE (Preferred Pharmaceuticals), BUPROPION HYDROCHLORIDE (Preferred Pharmaceuticals), BUPROPION HYDROCHLORIDE (Preferred Pharmaceuticals), BUPROPION HYDROCHLORIDE (Preferred Pharmaceuticals), BUPROPION HYDROCHLORIDE (Preferred Pharmaceuticals), BUPROPION HYDROCHLORIDE (Preferred Pharmaceuticals), BUPROPION HYDROCHLORIDE (Preferred Pharmaceuticals), BUPROPION HYDROCHLORIDE (Proficient Rx LP), BUPROPION HYDROCHLORIDE (Proficient Rx LP), BUPROPION HYDROCHLORIDE (Proficient Rx LP), BUPROPION HYDROCHLORIDE (Proficient Rx LP), BUPROPION HYDROCHLORIDE (Proficient Rx LP), BUPROPION HYDROCHLORIDE (Proficient Rx LP), BUPROPION HYDROCHLORIDE (Proficient Rx LP), BUPROPION HYDROCHLORIDE (Proficient Rx LP), BUPROPION HYDROCHLORIDE (Proficient Rx LP), BUPROPION HYDROCHLORIDE (Proficient Rx LP), BUPROPION HYDROCHLORIDE (Proficient Rx LP), BUPROPION HYDROCHLORIDE (Proficient Rx LP), BUPROPION HYDROCHLORIDE (Proficient Rx LP), BUPROPION HYDROCHLORIDE (Proficient Rx LP), BUPROPION HYDROCHLORIDE (Proficient Rx LP), BUPROPION HYDROCHLORIDE (Proficient Rx LP), BUPROPION HYDROCHLORIDE (Quality Care Products), BUPROPION HYDROCHLORIDE (Quality Care Products), BUPROPION HYDROCHLORIDE (Quality Care Products), BUPROPION HYDROCHLORIDE (Quallent Pharmaceuticals Health LLC), BUPROPION HYDROCHLORIDE (RADHA PHARMACEUTICALS), BUPROPION HYDROCHLORIDE (REMEDYREPACK), BUPROPION HYDROCHLORIDE (REMEDYREPACK), BUPROPION HYDROCHLORIDE (REMEDYREPACK), BUPROPION HYDROCHLORIDE (REMEDYREPACK), BUPROPION HYDROCHLORIDE (REMEDYREPACK), BUPROPION HYDROCHLORIDE (REMEDYREPACK), BUPROPION HYDROCHLORIDE (REMEDYREPACK), BUPROPION HYDROCHLORIDE (REMEDYREPACK), BUPROPION HYDROCHLORIDE (REMEDYREPACK), BUPROPION HYDROCHLORIDE (REMEDYREPACK), BUPROPION HYDROCHLORIDE (REMEDYREPACK), BUPROPION HYDROCHLORIDE (REMEDYREPACK), BUPROPION HYDROCHLORIDE (REMEDYREPACK), BUPROPION HYDROCHLORIDE (REMEDYREPACK), BUPROPION HYDROCHLORIDE (REMEDYREPACK), BUPROPION HYDROCHLORIDE (REMEDYREPACK), BUPROPION HYDROCHLORIDE (REMEDYREPACK), BUPROPION HYDROCHLORIDE (REMEDYREPACK), BUPROPION HYDROCHLORIDE (Radha Pharmaceuticals), BUPROPION HYDROCHLORIDE (Rising Pharma Holdings), BUPROPION HYDROCHLORIDE (SR) (A-S Medication Solutions), BUPROPION HYDROCHLORIDE (SR) (Cipla USA Inc.,), BUPROPION HYDROCHLORIDE (SR) (Dr. Reddy's Laboratories), BUPROPION HYDROCHLORIDE (ST. MARY'S MEDICAL PARK PHARMACY), BUPROPION HYDROCHLORIDE (ScieGen Pharmaceuticals), BUPROPION HYDROCHLORIDE (ScieGen Pharmaceuticals), BUPROPION HYDROCHLORIDE (ScieGen Pharmaceuticals), BUPROPION HYDROCHLORIDE (Slate Run Pharmaceuticals), BUPROPION HYDROCHLORIDE (Slate Run Pharmaceuticals), BUPROPION HYDROCHLORIDE (Solco Healthcare US LLC), BUPROPION HYDROCHLORIDE (Sun Pharmaceutical Industries), BUPROPION HYDROCHLORIDE (Sun Pharmaceutical Industries), BUPROPION HYDROCHLORIDE (Sun Pharmaceutical Industries), BUPROPION HYDROCHLORIDE (Sun Pharmaceutical Industries), BUPROPION HYDROCHLORIDE (TWi Pharmaceuticals), BUPROPION HYDROCHLORIDE (Upsher-Smith Laboratories), BUPROPION HYDROCHLORIDE (Westminster Pharmaceuticals), BUPROPION HYDROCHLORIDE (Wockhardt USA LLC.), BUPROPION HYDROCHLORIDE (XL) (Chartwell RX), BUPROPION HYDROCHLORIDE (XL) (Lannett Company), BUPROPION HYDROCHLORIDE (XL) (Mullan Phamaceutical), BUPROPION HYDROCHLORIDE (XL) (Vitruvias Therapeutics), BUPROPION HYDROCHLORIDE SR (DirectRx)

Classification
* Anatomical Therapeutic Chemical (ATC) classification > N NERVOUS SYSTEM > N06 PSYCHOANALEPTICS > N06A ANTIDEPRESSANTS > N06AX Other antidepressants > N06AX12 Bupropion
* USP drug classification > Anti-Addiction/Substance Abuse Treatment Agents > Smoking Cessation Agents > Bupropion
* USP drug classification > Antidepressants > Antidepressants, Other > Bupropion
* Drug groups > Neuropsychiatric agent > DG03059  Noradrenalin and dopamine reuptake inhibitor (NDRI) > DG00957  Bupropion
* Target-based classification of drugs > Transporters > Solute carrier family > SLC6 > SLC6A2 (NAT1)
* Target-based classification of drugs > Transporters > Solute carrier family > SLC6 > SLC6A3 (DAT1)

Comment
* ATC code: N06AX12
* Chemical structure group: DG00957
* Product (DG00957): D00817<US> D07938<US>
* Product (mixture): D10751<US> D12493<US>

Cross-references
* CAS: 31677-93-7
* PubChem: 7847882
* LigandBox: D00817
* NIKKAJI: J280.800E
